TBC1D22B: innate immunity interactions
Curated in InnateDB. Organism: Homo sapiens.

TRIM23 interacts with TBC1D22B (physical association). two hybrid, PMID 25416956